EDNRA (endothelin receptor type A)
Signalling relations curated in SPIKE. Organism: Homo sapiens.

Member of: Rhodopsin-beta (family)
Interacts with: EDN3 (IP) [PMID 16189514]; GRK6 (IP) [PMID 16189514]; GNAI2 (IP) [PMID 16189514]; GNA11 (IP) [PMID 16189514]; EDN1 (IP) [PMID 16713569]